Drug: Teneligliptin and canagliflozin
KEGG drug D10897
Also called: Teneligliptin and canagliflozin; Canalia (TN)

[Properties]
  Component: (Teneligliptin hydrobromide hydrate | Teneligliptin), Canagliflozin

[Efficacy]
  Antidiabetic

[Metabolism]
  Enzyme: CYP3A4, FMO1, FMO3, UGT1A9, UGT2B4
  Transporter: ABCB1

[Interactions]
  Transporter inhibition: ABCB1

[Class]
  Antidiabetic agent
  DG02044  Hypoglycemic agent
  DG03035  Combination of DPP-4 inhibitor and SGLT2 inhibitor
  Metabolizing enzyme substrate
  DG01633  CYP3A/CYP3A4 substrate
  DG02913  CYP3A4 substrate
  DG03306  FMO substrate
  DG03191  FMO1 substrate
  DG02950  FMO3 substrate
  DG02924  UGT substrate
  DG03188  UGT1A9 substrate
  DG03189  UGT2B4 substrate
  Transporter substrate
  DG01665  ABCB1 substrate
  Transporter inhibitor
  DG01622  ABCB1 inhibitor

[Classification]
  Therapeutic category of drugs in Japan > 3  Agents affecting metabolism > 39  Other agents affecting metabolism > 396  Antidiabetic agents > 3969  Others
  Drug groups > Antidiabetic agent > DG02044  Hypoglycemic agent > DG03035  Combination of DPP-4 inhibitor and SGLT2 inhibitor
  Drug groups > Metabolizing enzyme substrate > DG01633  CYP3A/CYP3A4 substrate > DG02913  CYP3A4 substrate
  Drug groups > Metabolizing enzyme substrate > DG03306  FMO substrate > DG03191  FMO1 substrate
  Drug groups > Metabolizing enzyme substrate > DG03306  FMO substrate > DG02950  FMO3 substrate
  Drug groups > Metabolizing enzyme substrate > DG02924  UGT substrate > DG03188  UGT1A9 substrate
  Drug groups > Metabolizing enzyme substrate > DG02924  UGT substrate > DG03189  UGT2B4 substrate
  Drug groups > Transporter substrate > DG01665  ABCB1 substrate
  Drug groups > Transporter inhibitor > DG01622  ABCB1 inhibitor
  Drug metabolizing enzymes and transporters [br08309.html] > Drug metabolizing enzymes
  Drug metabolizing enzymes and transporters [br08309.html] > Drug transporters

[Comment]
  Teneligliptin is a substrate of CYP3A4, FMO1 and FMO3.
  Canagliflozin is a substrate of UGT1A9 and UGT2B4.
  Teneligliptin and Canagliflozin are inhibitor and substrate of P-gp.
  Therapeutic category: 3969
  Product: D10897<JP>

[Cross-references]
  PubChem: 340650301
